DYRK1A: innate immunity interactions
Curated in InnateDB. Organism: Homo sapiens.

Complex of 14 interactors (physical association). anti tag coimmunoprecipitation, epithelial cell, embryonic kidney cell line, PMID 22792062
DYRK1A interacts with ELAVL1 (physical association; DYRK1A rna). anti bait coimmunoprecipitation, epithelial cell, cervical cell line, PMID 19322201
DYRK1A interacts with SMAD3 (physical association). tandem affinity purification, keratinocyte, keratinocyte cell line, PMID 18729074; affinity chromatography technology, PMID 18729074
ISG15 interacts with DYRK1A (physical association). affinity chromatography technology, PMID 16009940; unspecified method, epithelial cell, cervical cancer cell line, PMID 16009940